Pyrrolidonecarboxylic Acid
Mus musculus, Comparative Toxicogenomics Database, MeSH D011761

Interactions in context:
- [1-Methyl-3-isobutylxanthine co-treated with butylbenzyl phthalate co-treated with INS protein] results in increased abundance of Pyrrolidonecarboxylic Acid analog (PMID 26820058)
- [NR1I2 protein affects the susceptibility to Pregnenolone Carbonitrile] which affects the abundance of Pyrrolidonecarboxylic Acid (PMID 38971454)

Effects on cell and tissue processes:
- [bisphenol F affects amino acid metabolic process] which results in increased abundance of Pyrrolidonecarboxylic Acid, in Liver (PMID 38685157)
- [Podophyllotoxin affects amino acid metabolic process] which results in increased abundance of Pyrrolidonecarboxylic Acid, in Heart (PMID 39706312)
- [[Vehicle Emissions results in increased abundance of Particulate Matter] which affects amino acid metabolic process] which results in increased abundance of Pyrrolidonecarboxylic Acid, in Myocytes, Cardiac, Cell Line (PMID 36246901)
- [Cisplatin affects glutamate metabolic process] which affects the abundance of Pyrrolidonecarboxylic Acid, in Serum (PMID 35447140)
- [Diquat affects glutamate metabolic process] which results in decreased abundance of Pyrrolidonecarboxylic Acid, in Kidney (PMID 36851058)
- Omeprazole affects the reaction [[Cisplatin affects glutamate metabolic process] which affects the abundance of Pyrrolidonecarboxylic Acid], in Serum (PMID 35447140)
- [Nicotine results in increased abundance of Pyrrolidonecarboxylic Acid] which results in increased modulation by symbiont of host process, in Feces (PMID 29035044)
- [triptolide affects regulation of metabolic process] which results in increased abundance of Pyrrolidonecarboxylic Acid, in Liver (PMID 32835833)
